Amyloidogenic pathway and anti-AB therapeutic strategies
Plasma exchange for Alzheimer's disease Management by Albumin Replacement (AMBAR) trial: Study design and progress. Mercè Boada, et al. Alzheimers Dement (N Y). 2019;5:61-69. PMC6395854, F1

Amyloidogenic pathway and anti-Aβ therapeutic strategies. Abbreviation: Aβ, amyloid β.
